Curated chemical-gene interactions, Comparative Toxicogenomics Database
Organism: organism not stated

Interactions in context:
- the compound binds to and results in decreased activity of NR1I2 protein (PMID 25069801)
- the compound binds to and results in decreased activity of NR1I3 protein (PMID 25069801)
- the compound binds to and results in increased activity of TRPA1 protein (PMID 17942619, 18838811, 19507004)

Effects on cell and tissue processes:
- the compound affects negative regulation of cell population proliferation, in Skin, Tumor Cells, Cultured (PMID 22426997)

Compound: allyl isothiocyanate (MeSH C004471)
